A biochemical reaction

[Equation]
2 L-Arginine + 3 Reduced flavodoxin + 4 Oxygen <=> 2 L-Citrulline + 2 Nitric oxide + 3 Oxidized flavodoxin + 4 H2O

[Compounds]
* H2O (C00001, H2O)
* Oxygen (C00007, O2)
* L-Arginine (C00062, C6H14N4O2)
* L-Citrulline (C00327, C6H13N3O3)
* Nitric oxide (C00533, NO)
* Reduced flavodoxin (C02745)
* Oxidized flavodoxin (C02869)

[Substrate-product pairs]
* L-Arginine / L-Citrulline (RC00177)

[Pathways]
* Arginine biosynthesis (map00220)
* Metabolic pathways (map01100)

The reaction described above: L-arginine,reduced-flavodoxin:oxygen oxidoreductase (nitric-oxide-forming)
KEGG reaction R11711

[Enzymes]
* nitric-oxide synthase (flavodoxin) (EC 1.14.14.47)

[Orthologs]
* nitric-oxide synthase, bacterial (nos, K00491)

[Comment]
* two-step reaction (see R11712+R11713)

[Cross-references]
* RHEA: 52327
